Pathway: glycogen biosynthesis
Organism: Xanthomonas oryzae pv. oryzae (strain PXO99A)

Class: Glycan biosynthesis

Member: Glycogen synthase, gene glgA (PXO_03376), UniProt B2SVT3, EC 2.4.1.21
  [(1->4)-alpha-D-glucosyl](n) + ADP-alpha-D-glucose = [(1->4)-alpha-D-glucosyl](n+1) + ADP + H(+) [RHEA:18189]
  Evidence for the pathway: by sequence model
